Reaction: Estrone + H+ + Oxygen + NADPH <=> 16alpha-Hydroxyestrone + NADP+ + H2O
KEGG reaction R02356

## Equation
Estrone + H+ + Oxygen + NADPH <=> 16alpha-Hydroxyestrone + NADP+ + H2O

## Compounds
H2O (C00001, H2O)
NADPH (C00005, C21H30N7O17P3)
NADP+ (C00006, C21H29N7O17P3)
Oxygen (C00007, O2)
H+ (C00080, H)
Estrone (C00468, C18H22O2)
16alpha-Hydroxyestrone (C05300, C18H22O3)

## Substrate-product pairs
NADPH / NADP+ (RC00001)
Estrone / 16alpha-Hydroxyestrone (RC00704)

## Pathways
Steroid hormone biosynthesis (map00140)
Metabolic pathways (map01100)

## Enzymes
unspecific monooxygenase (EC 1.14.14.1)
(EC 1.14.14.-)

## Orthologs
cytochrome P450 family 3 subfamily A (CYP3A, K07424): human CYP3A7, CYP3A4, CYP3A5, CYP3A43
cytochrome P450 family 3 subfamily A4 (CYP3A4, K17689): human CYP3A4
cytochrome P450 family 3 subfamily A5 (CYP3A5, K17690): human CYP3A5

## References
Lee AJ et al. NADPH-dependent metabolism of estrone by human liver microsomes. J Pharmacol Exp Ther 300:838-49 (2002) PMID:11861789
Huang Z et al. 16Alpha-hydroxylation of estrone by human cytochrome P4503A4/5. Carcinogenesis 19:867-72 (1998) PMID:9635876
